bisphenol A
Sparus aurata, Comparative Toxicogenomics Database, MeSH C006780

Bisphenol A results in increased expression of mRNA:
- ABHD4, CNR1, CNR2, ESR1, ESR2A, LEPR, PGR, TRPV1 (PMID 31658598)
- FASN, LPL, PPARA, PPARB, PPARG (PMID 26382854)
- DGAT2, NR1H3, PLA2G4A (PMID 29933238)

Bisphenol A results in decreased expression of mRNA:
- AGPAT4, CNR1, NAPEPLD, NPY, SREBF1 (PMID 29933238)
- CYP1A1 (PMID 24981242)

Bisphenol A results in increased activity of protein:
- CAT (PMID 24981242)
- FAAH (PMID 31658598)

Bisphenol A binds to protein:
- ESR1, ESR2A (PMID 19303142)

Interactions in context:
- [nonylphenol co-treated with bisphenol A] results in decreased expression of LIPE mRNA (PMID 28208108)
- [nonylphenol co-treated with bisphenol A] results in increased expression of LPL mRNA (PMID 28208108)
- [bisphenol A co-treated with 4-tert-octylphenol co-treated with nonylphenol] results in decreased expression of PEPCK1 mRNA (PMID 28208108)
- [bisphenol A co-treated with 4-tert-octylphenol] results in decreased expression of PEPCK1 mRNA (PMID 28208108)
- [nonylphenol co-treated with bisphenol A] results in increased expression of PPARG mRNA (PMID 28208108)

Effects on cell and tissue processes:
- bisphenol A affects endocannabinoid signaling pathway, in Testis (PMID 31658598)
- [bisphenol A affects endocannabinoid signaling pathway] which results in decreased abundance of anandamide, in Testis (PMID 31658598)
- [bisphenol A affects endocannabinoid signaling pathway] which results in decreased abundance of glyceryl 2-arachidonate, in Testis (PMID 31658598)
- [bisphenol A affects endocannabinoid signaling pathway] which results in decreased abundance of oleoylethanolamide, in Testis (PMID 31658598)
- [bisphenol A affects endocannabinoid signaling pathway] which results in decreased abundance of palmidrol, in Testis (PMID 31658598)
- bisphenol A affects fatty acid derivative metabolic process, in Liver (PMID 29933238)
- bisphenol A affects fatty acid derivative metabolic process, in Brain (PMID 29933238)
- [bisphenol A affects fatty acid derivative metabolic process] which results in decreased abundance of anandamide, in Brain (PMID 29933238)
- [bisphenol A affects fatty acid derivative metabolic process] which results in decreased abundance of anandamide, in Liver (PMID 29933238)
- [bisphenol A affects fatty acid derivative metabolic process] which results in decreased abundance of glyceryl 2-arachidonate, in Brain (PMID 29933238)
- [bisphenol A affects fatty acid derivative metabolic process] which results in decreased abundance of glyceryl 2-arachidonate, in Liver (PMID 29933238)
- [bisphenol A affects fatty acid derivative metabolic process] which results in decreased abundance of N-oleoylethanolamine, in Liver (PMID 29933238)
- [bisphenol A affects fatty acid derivative metabolic process] which results in decreased abundance of palmidrol, in Brain (PMID 29933238)
- [bisphenol A affects fatty acid derivative metabolic process] which results in decreased abundance of palmidrol, in Liver (PMID 29933238)
- [bisphenol A co-treated with 4-tert-octylphenol co-treated with nonylphenol] results in increased lipid biosynthetic process, in Liver (PMID 28208108)
- [bisphenol A co-treated with 4-tert-octylphenol] results in increased lipid biosynthetic process, in Liver (PMID 28208108)
- [bisphenol A co-treated with nonylphenol] results in increased lipid biosynthetic process, in Liver (PMID 28208108)
- bisphenol A results in increased lipid droplet formation, in Liver (PMID 29933238)
- bisphenol A results in decreased lipid homeostasis, in Liver (PMID 29933238)
- [bisphenol A results in decreased lipid homeostasis] which results in decreased abundance of Phospholipids, in Liver (PMID 29933238)
- [bisphenol A results in decreased lipid homeostasis] which results in increased abundance of Fatty Acids, in Liver (PMID 29933238)
- [bisphenol A results in decreased lipid homeostasis] which results in increased abundance of Triglycerides, in Liver (PMID 29933238)
- bisphenol A affects regulation of glycogen metabolic process, in Liver (PMID 29933238)
- [bisphenol A affects regulation of glycogen metabolic process] which results in decreased abundance of Glycogen, in Liver (PMID 29933238)
- bisphenol A results in decreased sperm motility, in Spermatozoa (PMID 31658598)
- bisphenol A affects steroid biosynthetic process, in Plasma (PMID 31658598)
- [bisphenol A affects steroid biosynthetic process] which results in decreased abundance of 11-ketotestosterone, in Plasma (PMID 31658598)
- [bisphenol A affects steroid biosynthetic process] which results in increased abundance of 17,20-dihydroxy-4-pregnen-3-one, in Plasma (PMID 31658598)
- [bisphenol A affects steroid biosynthetic process] which results in increased abundance of Testosterone, in Plasma (PMID 31658598)
